Simple neuroendocrine-immune regulatory network in oyster Crassostrea gigas mediates complex functions
The simple neuroendocrine-immune regulatory network in oyster Crassostrea gigas mediates complex functions. Zhaoqun Liu, et al. Sci Rep. 2016;6:26396. PMC4872224, F2

The network comprised signal pathway, transcription factor and effectors.

Automatic matches of the figure's words to Homo sapiens gene names (unchecked): IL6, MAPK12, TNF, MAPK13, MAPK1, MAPK10, NFKB1, MAPK14, MAPK11, MAPK9, MAPK8, MAPK3
